1-(4-bromophenylaminocarbonyl)-4,5-diphenyl-3-pyrazolidinone
organism not stated, Comparative Toxicogenomics Database, MeSH C074681

Interactions in context:
- 1-(4-bromophenylaminocarbonyl)-4,5-diphenyl-3-pyrazolidinone inhibits the reaction [CCK protein inhibits the reaction [lipopolysaccharide, Escherichia coli O111 B4 results in increased secretion of IGHG1 protein]] (PMID 21664492)
- 1-(4-bromophenylaminocarbonyl)-4,5-diphenyl-3-pyrazolidinone binds to and results in decreased activity of CCKBR protein (PMID 21664492)
